A KEGG ortholog group

## Pathways
- SNARE interactions in vesicular transport (map04130)
- Phagosome (map04145)
- Vasopressin-regulated water reabsorption (map04962)

## Diseases
- Deafness, autosomal recessive (H00605)

## Functional classification
- KEGG Orthology (KO) > Brite Hierarchies > Protein families: genetic information processing > Membrane trafficking
- KEGG Orthology (KO) > Brite Hierarchies > Protein families: signaling and cellular processes > Exosome
- Membrane trafficking > SNARE > Syntaxin (Qa) > Stx-PM
- Exosome > Exosomal proteins > Exosomal proteins of haemopoietic cells  (B-cell, T-cell, DC-cell, reticulocyte, and mast cell)

This ortholog is syntaxin 4.
KEGG ortholog K13502
Symbol: STX4

## Genes in model organisms
- Homo sapiens (human): STX4
- Mus musculus (house mouse): Stx4a
- Rattus norvegicus (rat): Stx4
- Danio rerio (zebrafish): stx4

## References
- Li H et al. Isolation and sequence analysis of the human syntaxin-encoding gene. Gene 143:303-4 (1994) PMID:8206394
